UNG (uracil DNA glycosylase)
Homo sapiens, PhosphoSitePlus regulatory sites

Protein type: EC 3.2.2.27; Hydrolase
UniProt: P13051

Modified sites with a known effect (5):
- T6 phosphorylation: __MIGQKtLYSFFSP | function: molecular association, regulation | protein binding: PCNA (disrupted) | PMID 28746850
- Y8 phosphorylation: MIGQKTLySFFSPSP | function: molecular association, regulation | protein binding: PCNA (disrupted) | PMID 28746850
- S23 phosphorylation: ARKRHAPsPEPAVQG | function: activity, induced; molecular association, regulation; enzymatic activity, induced | protein binding: RPA1 (induced) | other binding: DNA (induced) | PMID 18079698
- T60 phosphorylation: AGQEEPGtPPSSPLS | function: protein degradation; molecular association, regulation; ubiquitination; phosphorylation; enzymatic activity, induced | process: DNA repair, induced | protein binding: RPA1 (disrupted) | PMID 18079698; 27875297
- S64 phosphorylation: EPGTPPSsPLSAEQL | function: protein degradation; molecular association, regulation; ubiquitination; protein conformation; enzymatic activity, induced | process: DNA repair, induced | protein binding: RPA1 (disrupted) | PMID 18079698; 27875297
